MIR2277 (Homo sapiens): relations recorded in Comparative Toxicogenomics Database

MIR2277 is affected by amphotericin B [PMID 28534445].